Pathways for removal of DNA methylation
Reprogramming DNA methylation in the mammalian life cycle: building and breaking epigenetic barriers. Stefanie Seisenberger, et al. Philos Trans R Soc Lond B Biol Sci. 2013 Jan 5;368(1609):20110330. PMC3539359, F2

Pathways for removal of DNA methylation. Cytosine (C) is methylated at the 5′ carbon position by DNMT enzymes to generate 5-methylcytosine (5mC). This can be lost passively owing to a lack of maintenance at DNA replication (dashed line), or actively processed by enzymatic activity. 5mC can be deaminated to thymine (T) by the AID/APOBEC deaminases (blue), or oxidized to 5-hydroxymethylcytosine (5hmC) by the TET enzyme family (brown). 5hmC itself may be deaminated to 5-hydroxymethyluracil (5hmC), or further oxidized by TET activity to 5-formylcytosine (5fC) and 5-carboxylcytosine (5caC). The T, 5hmU, 5fC and 5caC derivatives can be excised by glycosylases (beige) such as TDG, single strand-selective monofunctional uracil DNA glycosylase 1 (SMUG1) and methyl-CpG-binding domain protein 4 (MBD4) to initiate the BER pathway resulting in their replacement with unmodified C. Alternatively, 5fC and 5caC can be lost passively through lack of maintenance; 5caC may also be converted to C by a decarboxylation reaction. For clarity, demethylation catalysed by the elongator complex is not shown.
